Reactions and enzymes of one metabolic pathway
- glutamate-cysteine ligase (EC 6.3.2.2) [Homo sapiens GCLC; Mus musculus Gclc; Saccharomyces cerevisiae S288C GSH1; Escherichia coli K-12 ybdK, gshA; Arabidopsis thaliana GSH1]: ATP + L-glutamate + L-cysteine = ADP + phosphate + gamma-L-glutamyl-L-cysteine
   note: natural substrates
   ids: KEGG R00894; MetaCyc GLUTCYSLIG-RXN; SABIO-RK 1217; BRENDA BR112
- glutathione synthase (EC 6.3.2.3) [Homo sapiens GSS; Mus musculus Gss; Saccharomyces cerevisiae S288C GSH2; Escherichia coli K-12 gshB; Arabidopsis thaliana GSH2]: ATP + gamma-L-glutamyl-L-cysteine + glycine = ADP + phosphate + glutathione
   note: natural substrates
   ids: KEGG R00497; MetaCyc GLUTATHIONE-SYN-RXN; SABIO-RK 927; BRENDA BR119
Gene names in square brackets are Swiss-Prot proteins with that EC number.

Pathway: glutathione biosynthesis (MetaCyc pathway; reactions matched in BKMS-react)